Organism: Arabidopsis thaliana
Source: GreenCells
Tissue: shoot apex

Published markers (5):
- CDKB2;1 (cyclin-dependent kinase B2;1): CDKB2;1; https://doi.org/10.1016/j.devcel.2021.02.021
- CYCA1;1 (Cyclin A1;1): CYCA1;1; https://doi.org/10.1016/j.devcel.2021.02.021
- MAD2 (DNA-binding HORMA family protein): MAD2; https://doi.org/10.1016/j.devcel.2021.02.021
- HIS4 (histone H4): HIS4; https://doi.org/10.1016/j.devcel.2021.02.021
- TSO2 (Ferritin/ribonucleotide reductase-like family protein): TSO2; https://doi.org/10.1016/j.devcel.2021.02.021

Cell type: Proliferating cells, shoot apex
